Menaquinone biosynthesis in Campylobacter jejuni subsp. jejuni serotype O:2 (strain ATCC 700819 / NCTC 11168)

Class: Quinol/quinone metabolism

Member: Aminodeoxyfutalosine nucleosidase, gene pfs (Cj0117), UniProt Q0PC20, EC 3.2.2.30, 3.2.2.9
  6-amino-6-deoxyfutalosine + H2O = dehypoxanthine futalosine + adenine [RHEA:33079] PMID:21489995
  S-adenosyl-L-homocysteine + H2O = S-(5-deoxy-D-ribos-5-yl)-L-homocysteine + adenine [RHEA:17805] PMID:21489995
  S-methyl-5'-thioadenosine + H2O = 5-(methylsulfanyl)-D-ribose + adenine [RHEA:13617] PMID:21489995
  5'-deoxyadenosine + H2O = 5-deoxy-D-ribose + adenine [RHEA:29859] PMID:21489995

Sub-pathway: menaquinol from 1,4-dihydroxy-2-naphthoate
Step 2 of 2: Ubiquinone/menaquinone biosynthesis C-methyltransferase UbiE, gene ubiE (Cj0324), UniProt Q9PIH5, EC 2.1.1.163, 2.1.1.201
  a 2-demethylmenaquinol + S-adenosyl-L-methionine = a menaquinol + S-adenosyl-L-homocysteine + H(+) [RHEA:42640]
  a 2-methoxy-6-(all-trans-polyprenyl)benzene-1,4-diol + S-adenosyl-L-methionine = a 5-methoxy-2-methyl-3-(all-trans-polyprenyl)benzene-1,4-diol + S-adenosyl-L-homocysteine + H(+) [RHEA:28286]
  Function: Methyltransferase required for the conversion of demethylmenaquinol (DMKH2) to menaquinol (MKH2) and the conversion of 2-polyprenyl-6-methoxy-1,4-benzoquinol (DDMQH2) to 2-polyprenyl-3-methyl-6-methoxy-1,4-benzoquinol (DMQH2).
  Evidence for the pathway: by sequence model
